CPA4 (carboxypeptidase A4)
Signalling relations curated in SPIKE. Organism: Homo sapiens.

Interacts with: ATP6V0D1 (IP) [PMID 16713569]